Pathway figure: Upstream regulator analysis of cisplatin revealed the upregulation in FAS, PRKCA, and CDKN1A, and involvement of tumor microenvironment pathway (lung adenocarcinoma (LUAD) [lung] cisplatin 9800)
Paper: Molecular Networks of Platinum Drugs and Their Interaction with microRNAs in Cancer. Shihori Tanabe, et al. Genes (Basel). 2023 Nov;14(11). PMC10671144, F3
Text mining of the figure suggests these Homo sapiens genes: CP, ATF3, GADD45A, PPM1D, XPC, RPS27, CABYR, BTG2

Caption: Upstream regulator analysis of cisplatin revealed the upregulation in FAS, PRKCA, and CDKN1A, and involvement of tumor microenvironment pathway (lung adenocarcinoma (LUAD) [lung] cisplatin 9800). Gene identifiers marked with an asterisk (*) indicate that multiple identifiers in the dataset file map to a single gene in the Global Molecular Network
